DNA-directed RNA polymerase III complex
Organism: Drosophila melanogaster
Complex Portal accession: CPX-2628
Also called: Pol III alpha complex; RNAPIII complex
Assembly: Heteroheptadecamer

Catalyzes the transcription of RNA from an DNA template by acting as a nucleotidyl transferase that polymerizes ribonucleotides at the 3' end of an RNA transcript. Responsible for the transcription of genes encoding short non-coding RNAs, such as tRNA, 5S rRNA and U6 snRNA transcripts. Pol III machinery recognizes conserved promoter elements located within the transcribed region, generally the box A and box B sequences, which contribute to the D- and T-loops in the tRNA structure. POLR3F, POLR3G and POLR3C play a role in transcription initiation whereas the POLR3D-POLR3E heterodimer is crucial for the correct recognition of the termination signals of class III genes. POLR3K is required for RNA cleavage. Pol III initiation does not require ATP hydrolysis to open a transcription bubble to isolate and secure the template strand in the catalytic site and Pol III is capable of reinitiating transcription more rapidly on the same gene after the first transcription cycle without being released (facilitated reinitiation), resulting in a higher initiation efficiency; this appears to require an POLR3K-dependent conformational change of Pol III.

Properties: The polymerase consists of a core element with a central large cleft forming the active center. The clamp element is connected to the core through a set of flexible switches and moves to open and close the cleft. The cleft is surrounded by an upper jaw and a lower jaw. The jaws are thought to grab the incoming DNA template. The fork loop 1 interacts with the RNA-DNA hybrid, possibly stabilizing it.

Gene Ontology: nucleus (GO:0005634); termination of RNA polymerase III transcription (GO:0006386); RNA polymerase III cis-regulatory region sequence-specific DNA binding (GO:0000992); single-stranded RNA binding (GO:0003727); DNA-directed 5'-3' RNA polymerase activity (GO:0003899); transcription initiation at RNA polymerase III promoter (GO:0006384); RNA polymerase III complex (GO:0005666); transcription by RNA polymerase III (GO:0006383)

Components:
1. Polr3K (UniProt A1ZBX4), 1 copy
2. Polr3A (UniProt A8JUY3), 1 copy
3. zinc(2+) (CHEBI:29105), 1 copy
4. Polr3B (DNA-directed RNA polymerase III subunit RPC2, UniProt P25167), 1 copy
5. Polr2F (DNA-directed RNA polymerases I, II, and III subunit RPABC2, UniProt Q24320), 1 copy
6. Polr2K (UniProt Q6IGE3), 1 copy
7. Polr2E (UniProt Q7JZF5), 1 copy
8. Polr3G (UniProt Q86BI8), 1 copy
9. Polr3D (UniProt Q8SYM9), 1 copy
10. Polr2L (DNA-directed RNA polymerases I, II, and III subunit RPABC5, UniProt Q9VC49), 1 copy
11. Polr3F (DNA-directed RNA polymerase III subunit RPC6, UniProt Q9VD25), 1 copy
12. Polr3C (UniProt Q9VG60), 1 copy
13. Polr1D (DNA-directed RNA polymerases I and III subunit RPAC2, UniProt Q9VIZ0), 1 copy
14. Polr1C (UniProt Q9VMX3), 1 copy
15. Polr2H (UniProt Q9VNZ3), 1 copy
16. Polr3E (UniProt Q9VP85), 1 copy
17. Polr3H (UniProt Q9VTL6), 1 copy
18. Polr3I (UniProt Q9VX99), 1 copy

EC: 2.7.7.6
Rhea reactions: RHEA:21248
Evidence: biological system reconstruction evidence based on inference from background scientific knowledge used in manual assertion (ECO:0005547)
References: PMID 33274328